Curated lipid reactions of one Bacillus subtilis subsp. subtilis str. 168 enzyme (SwissLipids):

1. 1 CoA + 1 ATP + 1 heptanedioate => 1 heptanedioyl-CoA + 1 AMP + 1 diphosphate (RHEA:14782)

Name of this entry: bioW (6-carboxyhexanoate--CoA ligase, P53559), Bacillus subtilis subsp. subtilis str. 168.